A KEGG ortholog group

[Pathways]
* MAPK signaling pathway (map04010)
* Ras signaling pathway (map04014)
* Rap1 signaling pathway (map04015)
* cAMP signaling pathway (map04024)
* Chemokine signaling pathway (map04062)
* Focal adhesion (map04510)
* IgSF CAM signaling (map04517)
* Adherens junction (map04520)
* Tight junction (map04530)
* Platelet activation (map04611)
* Leukocyte transendothelial migration (map04670)
* Long-term potentiation (map04720)
* Neurotrophin signaling pathway (map04722)
* Cushing syndrome (map04934)
* Pancreatic secretion (map04972)
* Renal cell carcinoma (map05211)
* Lipid and atherosclerosis (map05417)

[Functional classification]
* KEGG Orthology (KO) > Brite Hierarchies > Protein families: signaling and cellular processes > GTP-binding proteins
* GTP-binding proteins > Small (monomeric) G-proteins > Ras Family > Rap [OT]

Name of this ortholog: Ras-related protein Rap-1A
KEGG ortholog K04353
Symbol: RAP1A

[Genes in model organisms]
* Homo sapiens (human): RAP1A
* Mus musculus (house mouse): Rap1a
* Drosophila melanogaster (fruit fly): Rap1
* Caenorhabditis elegans (nematode): rap-1
* Rattus norvegicus (rat): Rap1a
* Danio rerio (zebrafish): rap1ab, rap1aa

[References]
* Kitayama H et al. A ras-related gene with transformation suppressor activity. Cell 56:77-84 (1989) PMID:2642744
